MNXR146826: cellobiose glucohydrolase

Reaction: 2 beta-D-glucose = beta-cellobiose + H2O
Mass and charge balanced.
Compounds:
- beta-D-glucose (MNXM1364060; chebi:15903), C6H12O6, charge 0, SMILES OC[C@H]1O[C@@H](O)[C@H](O)[C@@H](O)[C@@H]1O
- beta-cellobiose (MNXM726890; chebi:36217), C12H22O11, charge 0, SMILES OC[C@H]1O[C@@H](O[C@H]2[C@H](O)[C@@H](O)[C@H](O)O[C@@H]2CO)[C@H](O)[C@@H](O)[C@@H]1O
- H2O (WATER; mnx:WATER), H2O, charge 0, SMILES [H]O[H]
EC numbers: 3.2.1.21 (beta-glucosidase); 3.2.1.25 (beta-mannosidase); 3.2.1.58 (glucan 1,3-beta-glucosidase); 3.2.1.74 (glucan 1,4-beta-glucosidase)

The same reaction in each source database:
- SABIO-RK 618: H2O + Cellobiose = 2 beta-D-Glucose
- ModelSEED rxn15007 (cellobiose glucohydrolase; R00026; cellobiose beta-glucosidase): H2O + beta-Cellobiose = 2 beta-D-Glucose
- ModelSEED rxn21112 (cellobiose beta-glucosidase; RXN-10773.e; cellobiose glucohydrolase): H2O + beta-Cellobiose = 2 beta-D-Glucose
- ModelSEED rxn28164 (cellobiose beta-glucosidase; RXN-10773.r; cellobiose glucohydrolase): H2O + beta-Cellobiose = 2 beta-D-Glucose
- VMH BGLAr: Water + cellobiose => 2 beta D-glucose
